RPs and proliferation of HCC
Ribosomal proteins in hepatocellular carcinoma: mysterious but promising. Qian Su, et al. Cell Biosci. 2024;14(NA). PMC11529329, F3

RPs and proliferation of HCC. A. RPs influence cell cycle. (1) In HBV-induced HCC, RPS27A and RPS15A are upregulated by HBx and may influence the progression of HCC at G0/G1 phase. (2) RPL34 directly interacts with CDK4 while inhibiting CDK4/cyclin D1 activity and indirectly inhibits CDK5 by effectively inhibiting the activity of p35 which activates CDK5. B. RPs influence apoptosis. (1) RPL8 is regulated by USF1 and activate the mTORC1 signaling pathway. (2) RACK1 inhibits the production of ROS and protects HCC cells from TNF-α-induced cell death through its interaction and regulation with CBR1. (Created in BioRender. Su, Q. (2022) www.BioRender.com/p62r405)

Text mining of the figure suggests these Homo sapiens genes: NDUFA13, RPS15A, RPS27A, RPL34, CDK5, CDK4, CCND1, USF1, RPL8, RACK1, CBR1
